methyl palmitate
Mus musculus, Comparative Toxicogenomics Database, MeSH C019012

Methyl palmitate results in decreased expression of protein:
- Rela (PMID 21575650)

Methyl palmitate results in decreased secretion of protein:
- Tnf (PMID 21575650)

Interactions in context:
- methyl palmitate promotes the reaction [lipopolysaccharide, Escherichia coli O111 B4 results in increased secretion of IL10 protein] (PMID 21575650)
- methyl palmitate inhibits the reaction [lipopolysaccharide, Escherichia coli O111 B4 results in increased phosphorylation of NFKBIA protein] (PMID 21575650)
- methyl palmitate inhibits the reaction [Bleomycin results in increased expression of RELA protein] (PMID 21575650)
- methyl palmitate inhibits the reaction [lipopolysaccharide, Escherichia coli O111 B4 results in increased secretion of TNF protein] (PMID 21575650)
